Reaction: 3 NADH + 3 H(+) + 2,4-dinitrotoluene = 5-nitro-o-toluidine + 3 NAD(+) + 2 H2O
Mass and charge balanced.

The same reaction in each source database:
- KEGG: 2,4-Dinitrotoluene + 3 NADH + 3 H+ <=> 2-Amino-4-nitrotoluene + 3 NAD+ + 2 H2O
- ModelSEED: 3 NADH + 3 H+ + 2,4-DNT = 2 H2O + 3 NAD + 2-Amino-4-nitrotoluene

Names: R09231
EC numbers: 1.7.1.-
Source identifiers: KEGG R09231, ModelSEED rxn16093
MetaNetX MNXR112668
